Redox‐Active Halide Catholytes for Solid‐State Lithium Batteries
Redox‐Active Halide Catholytes for Solid‐State Lithium Batteries. Guang Sun, et al. Adv Sci (Weinh). 2025 Dec;12(47). PMC12713103, F2

Schematic overview of the Li‐ion transport pathway in the representative halide anionic framework, highlighting the effect of rigid or vibrating/rotating halide anionic frameworks on Li‐ion transport

Text mining of the figure suggests these Homo sapiens genes: AMBP, CPOX, PTPN6, ADRB2, NR1H4, BFAR, POC1A
